(R)-mevalonate biosynthesis: steps and enzymes across species

Class: Metabolic intermediate biosynthesis. Curated in 108 organisms.

Members:
- Acetoacetyl CoA synthase NphT7 (EC 2.3.1.194), 1 protein: malonyl-CoA + acetyl-CoA + H(+) = acetoacetyl-CoA + CO2 + CoA

Sub-pathway: (R)-mevalonate from acetyl-CoA
Step 1 of 3:
- Acetyl-CoA acetyltransferase (EC 2.3.1.9), 16 proteins: 2 acetyl-CoA = acetoacetyl-CoA + CoA
- Acetyl-CoA acetyltransferase erg10A, mitochondrial (EC 2.3.1.9), 2 proteins: 2 acetyl-CoA = acetoacetyl-CoA + CoA
- Acetyl-CoA acetyltransferase erg10B, cytosolic (EC 2.3.1.9), 2 proteins: 2 acetyl-CoA = acetoacetyl-CoA + CoA
- Acetyl-CoA acetyltransferase 1 (EC 2.3.1.9), 1 protein: 2 acetyl-CoA = acetoacetyl-CoA + CoA
- Acetyl-CoA acetyltransferase 2 (EC 2.3.1.9), 1 protein: 2 acetyl-CoA = acetoacetyl-CoA + CoA
- Acetyl-CoA acetyltransferase ERG10, cytosolic (EC 2.3.1.9), 1 protein: 2 acetyl-CoA = acetoacetyl-CoA + CoA
- Acetyl-CoA acetyltransferase IA (EC 2.3.1.9), 1 protein: 2 acetyl-CoA = acetoacetyl-CoA + CoA
- Acetyl-CoA acetyltransferase IB (EC 2.3.1.9), 1 protein: 2 acetyl-CoA = acetoacetyl-CoA + CoA
- Acetyl-CoA acetyltransferase Dda_8119 (EC 2.3.1.9), 1 protein: 2 acetyl-CoA = acetoacetyl-CoA + CoA
Step 2 of 3:
- Hydroxymethylglutaryl-CoA synthase (EC 2.3.3.10), 53 proteins: acetoacetyl-CoA + acetyl-CoA + H2O = (3S)-3-hydroxy-3-methylglutaryl-CoA + CoA + H(+)
- Hydroxymethylglutaryl-CoA synthase, cytoplasmic (EC 2.3.3.10), 7 proteins: acetoacetyl-CoA + acetyl-CoA + H2O = (3S)-3-hydroxy-3-methylglutaryl-CoA + CoA + H(+)
- Hydroxymethylglutaryl-CoA synthase, mitochondrial (EC 2.3.3.10), 5 proteins: acetoacetyl-CoA + acetyl-CoA + H2O = (3S)-3-hydroxy-3-methylglutaryl-CoA + CoA + H(+)
- Hydroxymethylglutaryl-CoA synthase erg13A (EC 2.3.3.10), 1 protein: acetoacetyl-CoA + acetyl-CoA + H2O = (3S)-3-hydroxy-3-methylglutaryl-CoA + CoA + H(+)
- Hydroxymethylglutaryl-CoA synthase erg13B (EC 2.3.3.10), 1 protein: acetoacetyl-CoA + acetyl-CoA + H2O = (3S)-3-hydroxy-3-methylglutaryl-CoA + CoA + H(+)
- Hydroxymethylglutaryl-CoA synthase ERG13 (EC 2.3.3.10), 1 protein: acetoacetyl-CoA + acetyl-CoA + H2O = (3S)-3-hydroxy-3-methylglutaryl-CoA + CoA + H(+)
- Hydroxymethylglutaryl-CoA synthase 1 (EC 2.3.3.10), 1 protein: acetoacetyl-CoA + acetyl-CoA + H2O = (3S)-3-hydroxy-3-methylglutaryl-CoA + CoA + H(+)
- Hydroxymethylglutaryl-CoA synthase 2 (EC 2.3.3.10), 1 protein: acetoacetyl-CoA + acetyl-CoA + H2O = (3S)-3-hydroxy-3-methylglutaryl-CoA + CoA + H(+)
- Hydroxymethylglutaryl-CoA synthase A (EC 2.3.3.10), 1 protein: acetoacetyl-CoA + acetyl-CoA + H2O = (3S)-3-hydroxy-3-methylglutaryl-CoA + CoA + H(+)
- Hydroxymethylglutaryl-CoA synthase B (EC 2.3.3.10), 1 protein: acetoacetyl-CoA + acetyl-CoA + H2O = (3S)-3-hydroxy-3-methylglutaryl-CoA + CoA + H(+)
Step 3 of 3:
- 3-hydroxy-3-methylglutaryl-coenzyme A reductase (EC 1.1.1.34), 36 proteins: (R)-mevalonate + 2 NADP(+) + CoA = (3S)-3-hydroxy-3-methylglutaryl-CoA + 2 NADPH + 2 H(+)
- 3-hydroxy-3-methylglutaryl-coenzyme A reductase 1 (EC 1.1.1.34), 11 proteins: (R)-mevalonate + 2 NADP(+) + CoA = (3S)-3-hydroxy-3-methylglutaryl-CoA + 2 NADPH + 2 H(+)
- 3-hydroxy-3-methylglutaryl-coenzyme A reductase 2 (EC 1.1.1.34), 9 proteins: (R)-mevalonate + 2 NADP(+) + CoA = (3S)-3-hydroxy-3-methylglutaryl-CoA + 2 NADPH + 2 H(+)
- 3-hydroxy-3-methylglutaryl-coenzyme A reductase 3 (EC 1.1.1.34), 3 proteins: (R)-mevalonate + 2 NADP(+) + CoA = (3S)-3-hydroxy-3-methylglutaryl-CoA + 2 NADPH + 2 H(+)
- 3-hydroxy-3-methylglutaryl coenzyme A reductase 1 (EC 1.1.1.34), 2 proteins: (R)-mevalonate + 2 NADP(+) + CoA = (3S)-3-hydroxy-3-methylglutaryl-CoA + 2 NADPH + 2 H(+)
- 3-hydroxy-3-methylglutaryl coenzyme A reductase (EC 1.1.1.34), 1 protein: (R)-mevalonate + 2 NADP(+) + CoA = (3S)-3-hydroxy-3-methylglutaryl-CoA + 2 NADPH + 2 H(+)
- 3-hydroxy-3-methylglutaryl coenzyme A reductase 2-A (EC 1.1.1.34), 1 protein: (R)-mevalonate + 2 NADP(+) + CoA = (3S)-3-hydroxy-3-methylglutaryl-CoA + 2 NADPH + 2 H(+)
- 3-hydroxy-3-methylglutaryl coenzyme A reductase 2-B (EC 1.1.1.34), 1 protein: (R)-mevalonate + 2 NADP(+) + CoA = (3S)-3-hydroxy-3-methylglutaryl-CoA + 2 NADPH + 2 H(+)
- 3-hydroxy-3-methylglutaryl coenzyme A reductase AN1593 (EC 1.1.1.34), 1 protein: (R)-mevalonate + 2 NADP(+) + CoA = (3S)-3-hydroxy-3-methylglutaryl-CoA + 2 NADPH + 2 H(+)
